Glycogen biosynthesis in Bifidobacterium adolescentis (strain ATCC 15703 / DSM 20083 / NCTC 11814 / E194a)

Class: Glycan biosynthesis

Member: Glucose-1-phosphate adenylyltransferase, gene glgC (BAD_0716), UniProt A1A1B4, EC 2.7.7.27
  alpha-D-glucose 1-phosphate + ATP + H(+) = ADP-alpha-D-glucose + diphosphate [RHEA:12120]
  Evidence for the pathway: by sequence model
